MNXR178812: TRANS-RXNAVI-26433.ce.brachyexp.RIBULOSE_RIBULOSE

Reaction: D-erythro-pentulose [side 1] = D-erythro-pentulose [side 2]
Mass and charge balanced. Transport between compartments.
Compounds:
- D-erythro-pentulose (MNXM507465; seedM:cpd29557)

The same reaction in each source database:
- ModelSEED rxn29488 (TRANS-RXNAVI-26433.ce.brachyexp.RIBULOSE_RIBULOSE): D-erythro-pentulose [outside] = D-erythro-pentulose [inside]
